Regulon: TrpR regulon
Species: Mannheimia succiniciproducens MBEL55E
Database: RegPrecise 3
Biological process: Tryptophan biosynthesis
Effector: Tryptophan
Regulator family: TrpR
Regulator locus tag: MS1566
Regulog: TrpR - Pasteurellales
Regulator type: Transcription factor
Regulation mode: repressor
Size: 6 genes in 5 operons
Method: comparative genomics reconstruction; positions are relative to the first gene's start codon

Regulated operons:
Operon trpR
  Site: TATACTAGTTTAATAGTATG at -42 (score 6.2)
  trpR (MS1566): trp operon repressor
Operon trpE
  Site: TGTACTAGTTTAATAGTGCA at -50 (score 6.9)
  trpE (MS1149): Anthranilate synthase, aminase component (EC 4.1.3.27)
Operon aroG
  Site: TGTACTAGTTTACCAATGCA at -90 (score 5.9)
  aroG (MS1184): 2-keto-3-deoxy-D-arabino-heptulosonate-7-phosphate synthase (EC 2.5.1.54)
Operon mtr
  Site: TGTACTACTATAATAGTTCA at 1 (score 6.3)
  mtr (MS1895): Tryptophan-specific transport protein
Operon trpB-trpA
  Site: TGTACTAGTTTAATAGTATA at -52 (score 6.7)
  trpB (MS1153): Tryptophan synthase beta chain (EC 4.2.1.20)
  trpA (MS1154): Tryptophan synthase alpha chain (EC 4.2.1.20)
